MNXR185471: reaction in the MetaNetX namespace

Reaction: CTP (MNXM1103718) + 2 Hydrogen oxide (MNXM1108316) = H2O (WATER)
Not balanced or not checked.
Compounds:
- CTP (MNXM1103718; chebi:37563), C9H12N3O14P3, charge -4, SMILES NC1=NC(=O)N([C@@H]2O[C@H](COP(=O)([O-])OP(=O)([O-])OP(=O)([O-])[O-])[C@@H](O)[C@H]2O)C=C1
- Hydrogen oxide (MNXM1108316; seedM:cpd17154), HO, charge 0, SMILES [H]O
- H2O (WATER; mnx:WATER), H2O, charge 0, SMILES [H]O[H]

The same reaction in each source database:
- ModelSEED rxn43986: CTP + 2 Hydrogen oxide = H2O
